SynGO synapse annotation of Rps3
GO-CAM causal activity model. Organism: Mus musculus.
Rationale: Supplemental table S1 contains 698 synaptic proteins identified in three different experimental approaches: isolated PSD preparation, MAGUK-associated signalling complexes (MASC) and AMPA receptor complexes (ARCs). RS3_MOUSE was found in the isolated PSD fraction (originally identified as RS3_RAT). For proteins coming from datasets derived from PSD (detergent-resistant synaptic junctions) preparations without defined selection / enrichment of the pre- or postsynaptic compartment we cannot assign these proteins to excitatory and/or inhibitory nor to the presynapse or / and postsynapse without further information.. Experimental description: Here we present a large-scale proteomic analysis of the postsynaptic proteome (PSP) of mouse brain. p.17
Gene products: Rps3

Annotated activities:
1. activity of Rps3 [cell fractionation, mass spectrometry: PMID 16635246]
   occurs in: synapse (part of brain) [PMID 16635246]